Pathway: L-methionine biosynthesis via salvage pathway
Organism: Bacillus cytotoxicus (strain DSM 22905 / CIP 110041 / 391-98 / NVH 391-98)

Class: Amino-acid biosynthesis

Sub-pathway: S-methyl-5-thio-alpha-D-ribose 1-phosphate from S-methyl-5'-thioadenosine (hydrolase route)
Step 1 of 2: 5'-methylthioadenosine/S-adenosylhomocysteine nucleosidase, gene mtnN (Bcer98_3086), UniProt A7GT52, EC 3.2.2.9
  S-adenosyl-L-homocysteine + H2O = S-(5-deoxy-D-ribos-5-yl)-L-homocysteine + adenine [RHEA:17805]
  S-methyl-5'-thioadenosine + H2O = 5-(methylsulfanyl)-D-ribose + adenine [RHEA:13617]
  5'-deoxyadenosine + H2O => 5-deoxy-D-ribose + adenine [RHEA:29859]
  Evidence for the pathway: by sequence model
Step 2 of 2: Methylthioribose kinase, gene mtnK (Bcer98_2732), UniProt A7GS57, EC 2.7.1.100
  5-(methylsulfanyl)-D-ribose + ATP = 5-(methylsulfanyl)-alpha-D-ribose 1-phosphate + ADP + H(+) [RHEA:22312]
  Function: Catalyzes the phosphorylation of methylthioribose into methylthioribose-1-phosphate.
  Evidence for the pathway: by sequence model

Sub-pathway: L-methionine from S-methyl-5-thio-alpha-D-ribose 1-phosphate
Step 1 of 6: Methylthioribose-1-phosphate isomerase, gene mtnA (Bcer98_2731), UniProt A7GS56, EC 5.3.1.23
  5-(methylsulfanyl)-alpha-D-ribose 1-phosphate = 5-(methylsulfanyl)-D-ribulose 1-phosphate [RHEA:19989]
  Function: Catalyzes the interconversion of methylthioribose-1-phosphate (MTR-1-P) into methylthioribulose-1-phosphate (MTRu-1-P).
  Evidence for the pathway: by sequence model
Step 2 of 6: Methylthioribulose-1-phosphate dehydratase, gene mtnB (Bcer98_2737), UniProt A7GS62, EC 4.2.1.109
  5-(methylsulfanyl)-D-ribulose 1-phosphate = 5-methylsulfanyl-2,3-dioxopentyl phosphate + H2O [RHEA:15549]
  Cofactors: Zn(2+)
  Function: Catalyzes the dehydration of methylthioribulose-1-phosphate (MTRu-1-P) into 2,3-diketo-5-methylthiopentyl-1-phosphate (DK-MTP-1-P).
  Evidence for the pathway: by sequence model
Step 3 of 6: 2,3-diketo-5-methylthiopentyl-1-phosphate enolase, gene mtnW (Bcer98_2735), UniProt A7GS60, EC 5.3.2.5
  5-methylsulfanyl-2,3-dioxopentyl phosphate = 2-hydroxy-5-methylsulfanyl-3-oxopent-1-enyl phosphate [RHEA:18769]
  Cofactors: Mg(2+)
  Function: Catalyzes the enolization of 2,3-diketo-5-methylthiopentyl-1-phosphate (DK-MTP-1-P) into 2-hydroxy-3-keto-5-methylthiopentenyl-1-phosphate (HK-MTPenyl-1-P).
  Evidence for the pathway: by sequence model
Step 4 of 6: 2-hydroxy-3-keto-5-methylthiopentenyl-1-phosphate phosphatase, gene mtnX (Bcer98_2736), UniProt A7GS61, EC 3.1.3.87
  2-hydroxy-5-methylsulfanyl-3-oxopent-1-enyl phosphate + H2O = 1,2-dihydroxy-5-(methylsulfanyl)pent-1-en-3-one + phosphate [RHEA:14481]
  Evidence for the pathway: by sequence model
Step 5 of 6: Acireductone dioxygenase, gene mtnD (Bcer98_2738), UniProt A7GS63, EC 1.13.11.54, 1.13.11.53
  1,2-dihydroxy-5-(methylsulfanyl)pent-1-en-3-one + O2 = 3-(methylsulfanyl)propanoate + CO + formate + 2 H(+) [RHEA:14161]
  1,2-dihydroxy-5-(methylsulfanyl)pent-1-en-3-one + O2 = 4-methylsulfanyl-2-oxobutanoate + formate + 2 H(+) [RHEA:24504]
  Cofactors: Fe(2+), Ni(2+)
  Function: Catalyzes 2 different reactions between oxygen and the acireductone 1,2-dihydroxy-3-keto-5-methylthiopentene (DHK-MTPene) depending upon the metal bound in the active site. Fe-containing acireductone dioxygenase (Fe-ARD) produces formate and 2-keto-4-methylthiobutyrate (KMTB), the alpha-ketoacid precursor of methionine in the methionine recycle pathway. Ni-containing acireductone dioxygenase (Ni-ARD) produces methylthiopropionate, carbon monoxide and formate, and does not lie on the methionine recycle pathway.
  Evidence for the pathway: by sequence model
